A compound

## Properties
Formula: C17H26N4O17P2
Exact mass: 620.0768
Mol weight: 620.35

## Reactions
Acetyl-CoA + this compound <=> CoA + UDP-2,3-diacetamido-2,3-dideoxy-alpha-D-glucuronate (R10100, EC 2.3.1.201)
UDP-2-acetamido-2-deoxy-alpha-D-ribo-hex-3-uluronate + L-Glutamate <=> this compound + 2-Oxoglutarate (R10141, EC 2.6.1.98)

## Pathways
O-Antigen nucleotide sugar biosynthesis (map00541)
Metabolic pathways (map01100)
Biosynthesis of nucleotide sugars (map01250)

This compound is UDP-2-acetamido-3-amino-2,3-dideoxy-alpha-D-glucuronate.
KEGG compound C20359

## Cross-references
PubChem: 163312097
PDB-CCD: MJZ[PDBj]
